alfacalcidol + reduced [NADPH--hemoprotein reductase] + O2 = calcitriol + oxidized [NADPH--hemoprotein reductase] + H2O + H(+)
Rhea reaction RHEA:49272

Participants:
- alfacalcidol: CHEBI:31186; formula C27H44O2, charge 0; SMILES C=C1/C(=C\C=C2/CCC[C@]3(C)[C@@H]([C@H](C)CCCC(C)C)CC[C@@H]23)C[C@@H](O)C[C@@H]1O
- reduced [NADPH--hemoprotein reductase]: GENERIC:11964; reactive part FMNH2 (CHEBI:57618)
- O2 [dioxygen]: CHEBI:15379; formula O2, charge 0; SMILES O=O
- calcitriol: CHEBI:17823; formula C27H44O3, charge 0; SMILES C=C1/C(=C\C=C2/CCC[C@]3(C)[C@@H]([C@H](C)CCCC(C)(C)O)CC[C@@H]23)C[C@@H](O)C[C@@H]1O
- oxidized [NADPH--hemoprotein reductase]: GENERIC:11965; reactive part FMN (CHEBI:58210)
- H2O [water]: CHEBI:15377; formula H2O, charge 0; SMILES O
- H(+) [hydron]: CHEBI:15378; formula H, charge 1; SMILES [H+]
Reaction SMILES (left to right): [H][C@@]12CC[C@]([H])([C@H](C)CCCC(C)C)[C@@]1(C)CCC/C2=C\C=C1\C[C@@H](O)C[C@H](O)C1=C.CC1=C(C)C=C2C(=C1)NC1=C(NC(=O)NC1=O)N2C[C@H](O)[C@H](O)[C@H](O)COP(=O)([O-])[O-].O=O>>[H][C@@]12CC[C@]([H])([C@H](C)CCCC(C)(C)O)[C@@]1(C)CCC/C2=C\C=C1\C[C@@H](O)C[C@H](O)C1=C.CC1=C(C)C=C2C(=C1)/N=C1/C(=O)[N-]C(=O)N=C1N2C[C@H](O)[C@H](O)[C@H](O)COP(=O)([O-])[O-].[H]O[H].[H+]
Status: approved, chemically balanced.

Enzymes curated in Swiss-Prot (3 proteins, 3 organisms):
- Homo sapiens (Human): CYP2R1, Vitamin D 25-hydroxylase (Q6VVX0; physiological direction left-to-right; experimental; PMID:15465040)
- Sus scrofa (Pig): CYP2D25, Vitamin D(3) 25-hydroxylase (O46658; experimental; PMID:1445236, PMID:2169238)
- Mus musculus (Mouse): Cyp2r1, Vitamin D 25-hydroxylase (Q6VVW9; physiological direction left-to-right; by similarity)

Literature: PMID:1445236, PMID:15465040, PMID:2169238
